ATXN10 (Homo sapiens): relations recorded in PhosphoSitePlus

ATXN10 has its phosphorylation controlled by AURKB [PMID 19690332, 20068231, 21712546, 21983960, 22115753, 23749302 and 7 more]; PLK1 [PMID 21857149, 25666058].